A biochemical reaction

Equation
L-Cysteinolate + 2 NAD+ + H2O <=> L-Cysteate + 2 NADH + 2 H+

Pathways
* Cysteine and methionine metabolism (map00270)

Name of this reaction: L-cysteinolate:NAD+ oxidoreductase
KEGG reaction R13674

Orthologs
* L-cysteinolate dehydrogenase (claB, hpsN, K29130)

Comment
* two-step reaction (see R13671+R13672)
